Reaction: zymosterol:NADP+ 3-oxidoreductase
KEGG reaction R12405

Equation
Zymosterone + NADPH + H+ <=> Zymosterol + NADP+

Compounds
NADPH (C00005, C21H30N7O17P3)
NADP+ (C00006, C21H29N7O17P3)
H+ (C00080, H)
Zymosterol (C05437, C27H44O)
Zymosterone (C22136, C27H42O)

Substrate-product pairs
Zymosterol / Zymosterone (RC00144)

Pathways
Steroid biosynthesis (map00100)
Metabolic pathways (map01100)
Biosynthesis of secondary metabolites (map01110)

Modules
Cholesterol biosynthesis, FPP => cholesterol (M00101)
Ergocalciferol biosynthesis, FPP => ergosterol/ergocalciferol (M00102)

Enzymes
3beta-hydroxysteroid 3-dehydrogenase (EC 1.1.1.270)

Orthologs
3-keto steroid reductase (ERG27, K09827): budding yeast ERG27
17beta-estradiol 17-dehydrogenase / 3beta-hydroxysteroid 3-dehydrogenase (HSD17B7, K13373): human HSD17B7
